A drug

Properties
- Formula: C12H18IN. HCl
- Exact mass: 335.0262
- Mol weight: 339.64

Efficacy
- Diagnostic aid, Radioactive agent

The drug described above: Iofetamine hydrochloride I 123 (USAN)
KEGG drug D01570
Also called: N-Isopropyl-p-iodoamphetamine (123I) hydrochloride (JAN); Spectamine (TN)

Classification
- Anatomical Therapeutic Chemical (ATC) classification > V VARIOUS > V09 DIAGNOSTIC RADIOPHARMACEUTICALS > V09A CENTRAL NERVOUS SYSTEM > V09AB Iodine (123I) compounds > V09AB01 Iodine iofetamine (123I)
- Therapeutic category of drugs in Japan > 4  Agents affecting cellular function > 43  Radioactive drugs > 430  Radioactive drugs > 4300  Radioactive drugs

Comment
- Therapeutic category: 4300
- ATC code: V09AB01
- Product: D01570<JP>

Cross-references
- CAS: 85068-76-4
- PubChem: 7848633
- ChEBI: 31708
- LigandBox: D01570
- J-GLOBAL: J2.205.760J J2.219.798C
